YHB1 (SGD:S000003466)
GO-CAM causal activity model. Organism: Saccharomyces cerevisiae S288C.

Annotated activities:
- YHB1 acts in cellular response to misfolded protein [mutant phenotype: PMID 27341336]
- YHB1 acts in cellular response to oxidative stress [direct assay: PMID 9545281]
- YHB1 acts in cellular response to reactive nitrogen species [mutant phenotype: PMID 27341336]
- YHB1 has nitric oxide reductase activity [mutant phenotype: PMID 10758168]
Other statements:
- YHB1 (located in cytoplasm) [high throughput direct assay: PMID 22842922]
- YHB1 (located in cytoplasmic stress granule) [high throughput direct assay: PMID 26777405]
- YHB1 (located in cytosol) [direct assay: PMID 15611069]
- YHB1 (located in mitochondrial matrix) [direct assay: PMID 15611069]
- YHB1 (located in mitochondrion) [high throughput direct assay: PMID 16823961]
- YHB1 (located in nucleus) [high throughput direct assay: PMID 22842922]